Nicotinate biosynthesis in Schizosaccharomyces pombe (strain 972 / ATCC 24843) (Fission yeast)

Class: Cofactor biosynthesis

Sub-pathway: nicotinate from nicotinamide
Step 1 of 1: Nicotinamidase, gene pnc1, UniProt Q9USS0, EC 3.5.1.19
  nicotinamide + H2O = nicotinate + NH4(+) [RHEA:14545]
  Location: Cytoplasm. Nucleus. Peroxisome
